retinoate biosynthesis I
Source: HumanCyc, through Pathway Commons. Organism: Homo sapiens.
Genes (6): ALDH1A1, ALDH1A2, ALDH1A3, RBP1, RBP2, RBP5
Small molecules (2): all-trans-retinoate; all-trans-retinol
These relations were computed from reaction records, so a cited paper may support only one of the underlying steps.

Binary relations derived from the pathway's reactions:
- all-trans-retinol is consumed under control of RBP1 [PMID 7199377]; RBP2 [PMID 1542003]; RBP5.
- ALDH1A1 controls production of all-trans-retinoate [PMID 1292933].
- ALDH1A2 controls production of all-trans-retinoate [PMID 8797830].
- ALDH1A3 controls production of all-trans-retinoate [PMID 21138835].